Kinetic measurements of one enzymatic reaction
Cryptococcus flavus: aldehyde reductase (EC 1.1.1.21).
  forward direction; rate law Michaelis-Menten; recombinant; pH 7, 25 °C; Km(D-Xylosone) 0.0025 M, concentration(NADPH) 0.00022 M, kcat/Km(D-Xylosone) 8200 M^-1 s^-1, kcat 20.4 s^-1

Reaction: H+ + NADPH + D-Xylosone <-> Unknown + NADP+ (SABIO-RK)